iIT341: dGTP Biosynthesis
Organism: Helicobacter pylori 26695
2 reactions and 3 genes.

reaction | equation | compartment | EC | gene rule | PMID
RNDR2: Ribonucleoside-diphosphate reductase (GDP) | GDP + Reduced thioredoxin -> DGDP + H2O + Oxidized thioredoxin | cytosol | 1.17.4.1 | HP0680 and nrdF | -
NDPK5: Nucleoside-diphosphate kinase (ATP:dGDP) | ATP + DGDP <-> ADP + DGTP | cytosol | 2.7.4.6 | ndk | -